# piroxicam
Type: synthetic organic, approved drug

Targets:
- COX-1 [PTGS1] (inhibitor, inhibition; pIC50 5.9; human; PMID 9083488)
- COX-2 [PTGS2] (inhibitor, inhibition; pIC50 3.7; human; PMID 7562922)